A lipid-related gene of Arabidopsis thaliana (LIPID MAPS Proteome Database).

Summary: Encodes an inositol polyphosphate 5 -phosphatase (5PTase). Mediating phosphoinositide signaling. Involved in establishment of foliar vein patterns.
GO process: leaf vascular tissue pattern formation (IGI); phosphatidylinositol dephosphorylation (IEA)
Domains: Endonuclease/exonuclease/phosphatase; Inositol polyphosphate-related phosphatase

The entry described above is CVL1, ["inositol polyphosphate 5'-phosphatase"] (Arabidopsis thaliana).